# C-X-C chemokine receptor type 3
KEGG ortholog K04188
Symbol: CXCR3, GPR9, CD183

[Pathways]
  Cytokine-cytokine receptor interaction (map04060)
  Viral protein interaction with cytokine and cytokine receptor (map04061)
  Chemokine signaling pathway (map04062)

[Functional classification]
  KEGG Orthology (KO) > Brite Hierarchies > Protein families: signaling and cellular processes > G protein-coupled receptors
  KEGG Orthology (KO) > Brite Hierarchies > Protein families: signaling and cellular processes > Cytokine receptors
  KEGG Orthology (KO) > Brite Hierarchies > Protein families: signaling and cellular processes > CD molecules
  G protein-coupled receptors > Rhodopsin family > Chemokine > CXC Chemokine
  Cytokine receptors > Chemokine receptors > CXC Chemokine
  CD molecules > Proteins

[Genes in model organisms]
  Homo sapiens (human): CXCR3
  Mus musculus (house mouse): Cxcr3
  Rattus norvegicus (rat): Cxcr3
  Danio rerio (zebrafish): cxcr3.1, cxcr3.2, cxcr3.3

[Cross-references]
  GO: 0016494

[References]
  Loetscher M et al. Chemokine receptor specific for IP10 and mig: structure, function, and expression in activated T-lymphocytes. J Exp Med 184:963-9 (1996) PMID:9064356
  Lasagni L et al. An alternatively spliced variant of CXCR3 mediates the inhibition of endothelial cell growth induced by IP-10, Mig, and I-TAC, and acts as functional receptor for platelet factor 4. J Exp Med 197:1537-49 (2003) doi:10.1084/jem.20021897
